Curated chemical-gene interactions, Comparative Toxicogenomics Database
Organism: organism not stated

Interactions in context:
- the compound binds to and results in decreased activity of F2R protein (PMID 22207716)

Compound: N3-cyclopropyl-7-((4-(1-methylethyl)phenyl)methyl)-7H-pyrrolo(3, 2-f)quinazoline-1,3-diamine (MeSH C415424)
